Adenosine receptor A3 (gene ADORA3, UniProt P33765, HMDBP01655, locus 1p13.2)

Organism: Homo sapiens
Type: enzyme
Location: Cell membrane; Multi-pass membrane protein
General function: Involved in G-protein coupled receptor protein signaling pathway
Specific function: Receptor for adenosine. The activity of this receptor is mediated by G proteins which inhibits adenylyl cyclase. Possible role in reproduction
Domains: 7tm_1 (PF00001)

Associated metabolites:
Adenosine (PMID 11752352, 20370662, 20370661, 17321471, 16339914, 20136829, 17438146, 17442976)

Gene Ontology:
Component: cell part; membrane part; intrinsic to membrane; integral to membrane
Function: adenosine receptor activity, g-protein coupled; purinergic nucleotide receptor activity, g-protein coupled; nucleotide receptor activity, g-protein coupled; g-protein coupled receptor activity; transmembrane receptor activity; receptor activity; signal transducer activity; molecular transducer activity
Process: g-protein coupled receptor protein signaling pathway; cell surface receptor linked signaling pathway; signaling pathway; signaling

References:
PMID 15489334, PMID 16710414, PMID 16959974, PMID 12975309, PMID 11214319, PMID 8399349, PMID 8234299